Reaction: choloyl-CoA [side 1] + H(+) [side 2] + ADP [side 2] + phosphate [side 2] = choloyl-CoA [side 2] + ATP [side 2] + H2O [side 2]
Mass and charge balanced. Transport between compartments.
Compounds:
- choloyl-CoA (MNXM1104082; chebi:57373), C45H70N7O20P3S, charge -4, SMILES C[C@H](CCC(=O)SCCNC(=O)CCNC(=O)[C@H](O)C(C)(C)COP(=O)([O-])OP(=O)([O-])OC[C@H]1O[C@@H](N2C=NC3=C2N=CN=C3N)[C@H](O)[C@@H]1OP(=O)([O-])[O-])[C@H]1CC[C@H]2[C@@H]3[C@H](O)C[C@@H]4C[C@H](O)CC[C@]4(C)[C@H]3C[C@H](O)[C@]12C
- H(+) (MNXM1; mnx:PROTON), H, charge 1, SMILES [H+]
- ADP (MNXM40333; chebi:456216), C10H12N5O10P2, charge -3, SMILES NC1=NC=NC2=C1N=CN2[C@@H]1O[C@H](COP(=O)([O-])OP(=O)([O-])[O-])[C@@H](O)[C@H]1O
- phosphate (MNXM9; chebi:43474), HO4P, charge -2, SMILES [H]OP(=O)([O-])[O-]
- ATP (MNXM3; chebi:30616), C10H12N5O13P3, charge -4, SMILES NC1=NC=NC2=C1N=CN2[C@@H]1O[C@H](COP(=O)([O-])OP(=O)([O-])OP(=O)([O-])[O-])[C@@H](O)[C@H]1O
- H2O (WATER; mnx:WATER), H2O, charge 0, SMILES [H]O[H]

The same reaction in each source database:
- BiGG: ADP C10H12N5O10P2 [cytosol] + H+ [cytosol] + Phosphate [cytosol] + Choloyl-CoA(4-) [peroxisome] = ATP C10H12N5O13P3 [cytosol] + H2O H2O [cytosol] + Choloyl-CoA(4-) [cytosol]
- VMH: Water [cytosol] + ATP [cytosol] + choloyl-CoA(4-) [cytosol] => h [cytosol] + ADP [cytosol] + hydrogenphosphate [cytosol] + choloyl-CoA(4-) [peroxisome]

Names: ATP-binding Cassette (ABC)
EC numbers: 3.A.1.203.3
Source identifiers: BiGG r2501, VMH r2501
MetaNetX MNXR106313
